Dimethyl Sulfoxide
Caenorhabditis elegans, Comparative Toxicogenomics Database, MeSH D004121

Dimethyl Sulfoxide results in decreased expression of protein:
- daf-2 (PMID 38790689)

Interactions in context:
- [Cadmium Chloride co-treated with sulforaphane] promotes the reaction [Dimethyl Sulfoxide results in decreased expression of DAF-2 protein] (PMID 38790689)
- [sulforaphane co-treated with Dimethyl Sulfoxide] promotes the reaction [Cadmium Chloride results in decreased expression of DAF-2 protein] (PMID 38790689)
- sulforaphane promotes the reaction [Dimethyl Sulfoxide results in decreased expression of DAF-2 protein] (PMID 38790689)

Effects on cell and tissue processes:
- Dimethyl Sulfoxide inhibits the reaction [lead nitrate results in decreased neuron projection development], in Sensory Receptor Cells (PMID 22894110)
- Dimethyl Sulfoxide inhibits the reaction [lead nitrate results in increased positive regulation of reactive oxygen species biosynthetic process], in Tissues (PMID 22894110)
- Dimethyl Sulfoxide inhibits the reaction [lead nitrate results in increased protein oxidation], in Tissues (PMID 22894110)
- Dimethyl Sulfoxide inhibits the reaction [lead nitrate results in increased response to stress], in Tissues (PMID 22894110)
- Dimethyl Sulfoxide inhibits the reaction [lead nitrate results in decreased thermotaxis] (PMID 22894110)
